PLAAT3 (Homo sapiens): relations recorded in KEGG
Pathway Commons derived these pairs by rule from the database's reactions. Any PMIDs belong to those reactions, and may not test the pair.

PLAAT3 catalyses a step that follows the step catalysed by ACOT4; LPCAT3 [PMID 1904318, 2925608, 2925633, 8083230, 9417066, 9705332 and 26 more]; LRAT.
PLAAT3 catalyses a step that precedes the step catalysed by FADS2; LCAT; LRAT.